Altered MicroRNA Expression Profile in Exosomes during Osteogenic Differentiation of Human Bone Marrow-Derived Mesenchymal Stem Cells
Altered MicroRNA Expression Profile in Exosomes during Osteogenic Differentiation of Human Bone Marrow-Derived Mesenchymal Stem Cells. Ji-Feng Xu, et al. PLoS One. 2014;9(12):e114627. PMC4263734, F5

Four differentially expressed miRNAs (including miR-203, miR-299-5p, miR-885-5p, and miR-320c) were predicted to participate in Wnt signaling pathway through regulating their potential gene targets.

Possible Homo sapiens genes, matched automatically to the figure's text: NLK, CXXC4, MIR885, APC, FZD6, LEF1, SMAD4, SMAD3, CER1, DKK2, SIAH1, SKP1, CUL1, RBX1
Possible Mus musculus genes, matched automatically to the figure's text: Nlk, Cxxc4, Apc, Fzd6, Lef1, Smad4, Smad3, Dkk2, Ltp, Skp1, Cul1, Rbx1
